Siderophore biosynthesis in Alternaria brassicicola (Dark leaf spot agent)

Class: Siderophore biosynthesis

Member: Nonribosomal peptide synthetase 6, gene NPS6, UniProt Q09MP4, EC 6.3.2.-
  Function: NRPS involved in extracellular coprogen-type siderophores biosynthesis (PubMed:17056706). The role of extracellular siderophores in fungal virulence to plants is to supply iron to the fungus during plant infection, but not to act as phytotoxins, depriving their hosts of iron (PubMed:17056706).
  Evidence for the pathway: experimental (PMID:17056706)
